CDH13 (Homo sapiens): relations recorded in Comparative Toxicogenomics Database
Pathway Commons computed the links between genes from records about chemicals. Many just mean that two genes share a chemical or a treatment in the cited papers.

CDH13 changes the state of AHR [PMID 18180859, 29724254, 30476760, 32376357]; AR [PMID 12970580, 24555532, 30476760]; AREG [PMID 22820758, 23159501, 23548138, 30476760]; ATF6 [PMID 19675143, 20554909, 30476760]; BAK1 [PMID 28189646, 30476760]; BCL2L1 [PMID 28189646, 30476760]; BID [PMID 12576300, 17265450, 30476760]; CASP1 [PMID 28814068, 30476760, 30878009, 31313453, 31836503, 33159583 and 2 more]; CASP3 [PMID 16946128, 20554909, 26472149, 26867688, 27187980, 30476760 and 10 more]; CASP9 [PMID 19675143, 26867688, 30476760, 32985769, 34718062]; CCL2 [PMID 10359894, 10919993, 17618502, 20026096, 20801209, 21652769 and 4 more]; CCL5 [PMID 10359894, 10919993, 30476760, 32487172]; CDKN2A [PMID 30476760, 31551408]; CRP [PMID 19675143, 30476760]; CSF2 [PMID 10051702, 10645887, 11694458, 17618502, 19460412, 20801209 and 6 more]; CSF3 [PMID 20026096, 30476760]; CXCL1 [PMID 23638009, 25219656, 27377055, 28555929, 30476760, 31822346]; CXCL8 [PMID 10051702, 10359894, 10919993, 15744755, 17450221, 17618502 and 30 more]; CYP1A1 [PMID 18180859, 29724254, 30476760, 32376357]; DNMT1 [PMID 30476760, 31551408]; DNMT3B [PMID 30476760, 31551408]; EP300 [PMID 17395887, 30476760]; EREG [PMID 29703138, 30476760]; ESR1 [PMID 15253042, 30476760]; EZH2 [PMID 30476760, 31551408].
CDH13 changes the state of FGF2 [PMID 30476760, 31026735]; HSPA1A [PMID 19675143, 30476760]; IFNG [PMID 19159656, 28253935, 29202419, 30476760, 32620109]; IL10 [PMID 17618502, 23638009, 26588473, 30476760, 32620109]; IL13 [PMID 30476760, 32725971, 36549504]; IL17A [PMID 30476760, 31086988, 35670047]; IL18 [PMID 17630318, 30476760]; IL1A [PMID 21818627, 23962744, 28341207, 29103985, 30476760]; IL1B [PMID 15744755, 17618502, 18406506, 18700232, 20026096, 20801209 and 17 more]; IL24 [PMID 29703138, 30476760]; IL4 [PMID 19159656, 23618096, 30476760]; IL5 [PMID 26588473, 30476760, 32725971]; IL6 [PMID 11216681, 15744755, 17301066, 17450221, 17618502, 17630318 and 40 more]; IL7 [PMID 20026096, 30476760]; KDM2A [PMID 30476760, 31551408]; LYZ [PMID 30476760, 31301536]; MMP1 [PMID 19337515, 29731195, 30476760]; MMP2 [PMID 26179980, 29559844, 30476760]; MMP9 [PMID 29716632, 30476760, 35247514]; MUC5AC [PMID 29787794, 30476760]; NFKB1 [PMID 16890772, 30476760]; NOTCH1 [PMID 30476760, 33159583]; PARP1 [PMID 27187980, 30476760, 35303175]; PDGFB [PMID 28189646, 30476760]; PTGS2 [PMID 17395887, 30476760].
CDH13 changes the state of PTK2 [PMID 16946128, 17680010, 19573573, 22273695, 24139157, 26989813 and 2 more]; RELA [PMID 16890772, 21665565, 30476760]; TET1 [PMID 30476760, 31551408]; TGFA [PMID 22820758, 24555532, 30476760]; TGFB1 [PMID 11216681, 15744755, 30476760]; TIMP1 [PMID 29716632, 30476760, 31743964]; TNF [PMID 8886760, 10919993, 15613243, 15744755, 16705808, 17301066 and 26 more]; TSLP [PMID 18049884, 30476760, 31743964]; VEGFA [PMID 17630318, 29703138, 30476760, 31026735].
CDH13 has its expression controlled by NOG [PMID 27188386]; TGFB1 [PMID 30165855].
CDH13 is affected by (-)-epigallocatechin 3-gallate [PMID 16084531]; 1-nitropyrene [PMID 19041380]; 17beta-estradiol [PMID 30165855]; 4,4'-sulfonyldiphenol [PMID 34186270]; 5-aza-2'-deoxycytidine [PMID 18055864, 18425332, 18553387, 18729198]; Aflatoxin B2 alpha [PMID 30157460]; Bisphenol B [PMID 34186270]; CGP 52608 [PMID 28238834]; N(alpha)-methyl-L-tryptophan [PMID 31054353]; N-acetyl-L-cysteine [PMID 16084531]; aflatoxin [PMID 34561900]; aflatoxin B1 [PMID 28943387, 30157460]; all-trans-retinoic acid [PMID 21934132]; benzo[a]pyrene [PMID 27901495, 30157460]; bis(2-ethylhexyl) phthalate [PMID 31163220]; bisphenol A [PMID 28505145, 31601247, 32466334, 34186270]; bisphenol F [PMID 34186270]; crocidolite asbestos [PMID 24160326]; decabromodiphenyl ether [PMID 31326446]; deoxynivalenol [PMID 31863870]; dioxygen [PMID 24236059]; dorsomorphin [PMID 27188386]; doxorubicin [PMID 29803840]; folic acid [PMID 11723236]; fulvestrant [PMID 31601247].
CDH13 is affected by mercury dibromide [PMID 26272509, 27188386]; methylarsonous acid [PMID 22108045]; methylmercury chloride [PMID 28001369]; nickel sulfate [PMID 22714537]; paracetamol [PMID 26690555]; phenylmercury acetate [PMID 26272509, 27188386]; sodium arsenite [PMID 22714537, 28589171]; temozolomide [PMID 31758290]; trichostatin A [PMID 18553387]; triclosan [PMID 30510588]; tunicamycin [PMID 23544152]; valproic acid [PMID 25979313, 29154799].
CDH13 is in a complex with HSPA5; RORA.